Pathway: protoporphyrin-IX biosynthesis
Organism: Picrophilus torridus (strain ATCC 700027 / DSM 9790 / JCM 10055 / NBRC 100828 / KAW 2/3)

Class: Porphyrin-containing compound metabolism

Sub-pathway: 5-aminolevulinate from L-glutamyl-tRNA(Glu)
Step 1 of 2: Glutamyl-tRNA reductase, gene hemA (PTO0918), UniProt Q6L0J9, EC 1.2.1.70
  (S)-4-amino-5-oxopentanoate + tRNA(Glu) + NADP(+) = L-glutamyl-tRNA(Glu) + NADPH + H(+) [RHEA:12344]
  Function: Catalyzes the NADPH-dependent reduction of glutamyl-tRNA(Glu) to glutamate 1-semialdehyde (GSA).
  Evidence for the pathway: by sequence model
Step 2 of 2: Glutamate-1-semialdehyde 2,1-aminomutase, gene hemL (PTO0248), UniProt Q6L2G9, EC 5.4.3.8
  (S)-4-amino-5-oxopentanoate = 5-aminolevulinate [RHEA:14265]
  Cofactors: pyridoxal 5'-phosphate
  Location: Cytoplasm
  Evidence for the pathway: by sequence model

Sub-pathway: coproporphyrinogen-III from 5-aminolevulinate
Step 2 of 4: Probable porphobilinogen deaminase, gene hemC (PTO0249), UniProt Q6L2G8, EC 2.5.1.61
  4 porphobilinogen + H2O = hydroxymethylbilane + 4 NH4(+) [RHEA:13185]
  Cofactors: dipyrromethane
  Evidence for the pathway: by sequence model
Step 4 of 4: Uroporphyrinogen decarboxylase, gene hemE (PTO1413), UniProt Q6KZ54, EC 4.1.1.37
  uroporphyrinogen III + 4 H(+) = coproporphyrinogen III + 4 CO2 [RHEA:19865]
  Location: Cytoplasm
  Function: Catalyzes the decarboxylation of four acetate groups of uroporphyrinogen-III to yield coproporphyrinogen-III.
  Evidence for the pathway: by sequence model
